Peptidoglycan recycling in Shewanella sp. (strain MR-7)

Class: Cell wall biogenesis

Member: Anhydro-N-acetylmuramic acid kinase, gene anmK (Shewmr7_2964), UniProt Q0HSF7, EC 2.7.1.170
  1,6-anhydro-N-acetyl-beta-muramate + ATP + H2O = N-acetyl-D-muramate 6-phosphate + ADP + H(+) [RHEA:24952]
  Function: Catalyzes the specific phosphorylation of 1,6-anhydro-N-acetylmuramic acid (anhMurNAc) with the simultaneous cleavage of the 1,6-anhydro ring, generating MurNAc-6-P. Is required for the utilization of anhMurNAc either imported from the medium or derived from its own cell wall murein, and thus plays a role in cell wall recycling.
  Evidence for the pathway: by sequence model
Member: Beta-hexosaminidase, gene nagZ (Shewmr7_1805), UniProt Q0HVQ8, EC 3.2.1.52
  Hydrolysis of terminal non-reducing N-acetyl-D-hexosamine residues in N-acetyl-beta-D-hexosaminides.
  Location: Cytoplasm
  Evidence for the pathway: by sequence model
